Pathway: pentose phosphate pathway
Organism: Anaeromyxobacter sp. (strain K)

Class: Carbohydrate degradation

Sub-pathway: D-glyceraldehyde 3-phosphate and beta-D-fructose 6-phosphate from D-ribose 5-phosphate and D-xylulose 5-phosphate (non-oxidative stage)
Step 2 of 3: Transaldolase, gene tal (AnaeK_4186), UniProt B4UHE7, EC 2.2.1.2
  D-sedoheptulose 7-phosphate + D-glyceraldehyde 3-phosphate = D-erythrose 4-phosphate + beta-D-fructose 6-phosphate [RHEA:17053]
  Location: Cytoplasm
  Function: Transaldolase involved in the non-oxidative phase in the pentose phosphate pathway. Catalyzes the reversible conversion of sedoheptulose-7-phosphate and D-glyceraldehyde 3-phosphate into erythrose-4-phosphate and beta-D-fructose 6-phosphate. Transaldolase is important for the balance of metabolites in the pentose-phosphate pathway.
  Evidence for the pathway: by sequence model
